Text mining of the figure suggests these Homo sapiens genes: FLNA, SOX7, AR, RACK1, IGF1R

Caption: Function and regulators of PSMA in prostate cancer cells. PSMA is a transmembrane protein expressed on the surface of prostate cancer cells. In the dimeric form, PSMA can enzymatically hydrolyze glutamated folates producing glutamate and folates that can enter the cell through RFC or PCFT. Activation of mGluR by glutamate induces the release of calcium from the ER and activates cell survival associated with the PI3K-Akt pathway. In the absence of PSMA, Integrin β (Iβ) and IGF1-1R interact intracellularly with a scaffold protein RACK1 leading to the activation of the MAPK pathway. This interaction is disrupted by PSMA, changing the pathway activation from MAPK to PI3K-Akt in a switchlike manner. DHT is the physiological activator of AR. PSMA transcription is suppressed by AR after activation by DHT. Another potential repressor of PSMA transcription in prostate cancer cells is SOX7, which has been shown to bind to PSME. Cytoskeleton-related protein FLNa interacts with the intracellular domain of PSMA. FLNa interestingly also interacts with AR and BRCA1, and BRCA2. Abbreviations: PSMA = prostate-specific membrane antigen, FLNa = filamin A, G = glutamate, F = folate, RFC = reduced folate carrier, PCFT = proton-coupled folate transporter, mGluR = metabotropic glutamate receptor, ER = endoplasmic reticulum, Iβ = integrin β, IGF-1R = insulin-like growth factor 1 receptor, RACK1 = receptor of activated protein C kinase 1, MAPK = mitogen-activated protein kinase, PI3K = phosphoinositide 3-kinase, Akt/PKB = protein kinase B, DHT = dihydrotestosterone, AR = androgen receptor, PSME = PSMA enhancer, BRCA = breast cancer type 1 or 2 susceptibility protein, SOX7 = SRY-Box transcription factor 7, Ca2+ = calcium ion.
Paper: More Than Meets the Eye: Scientific Rationale behind Molecular Imaging and Therapeutic Targeting of Prostate-Specific Membrane Antigen (PSMA) in Metastatic Prostate Cancer and Beyond. Anniina Hyväkkä, et al. Cancers (Basel). 2021 May;13(9):2244. PMC8125679, F2
Pathway figure: More Than Meets the Eye: Scientific Rationale behind Molecular Imaging and Therapeutic Targeting of Prostate-Specific Membrane Antigen (PSMA) in Metastatic Prostate Cancer and Beyond
